# PSMD8
Organism: Homo sapiens

Complexes listed under this subunit:
SNARE complex (RINT1, ZW10, p31): ZW10, PSMD8, RINT1 [CORUM, Compleat; PMID 15029241]